yybG
Bacillus subtilis 168, DBTBS 4.1

Genes
Genes Synonyms Direction Genome position Function COG ID
yybG
+ 4178291..4179130 COG1357S

Operon evidence: Northern blotting; upstream and downstream gene are on the opposite strand
Reference: BSORF

Promoters

No Data

Terminator

Terminator sequence Absolute position Position from stop codon Free energy [kcal/mol] Downstream of
AAAAAGGACCCGCTAACGGTCCTTTTTTACTGATCAA
     >>>>>       <<<<<
4179135..4179151
5..21
-8.3
yybG
